3-deazaneplanocin
Rattus norvegicus, Comparative Toxicogenomics Database, MeSH C048460

Effects on cell and tissue processes:
- [Caffeine affects regulation of metabolic process] which results in increased abundance of 3-deazaneplanocin, in Serum (PMID 31568846)
